Network: Mutation-activated KIT to PI3K signaling pathway
KEGG network element N00046, Homo sapiens
Type: Variant

## Definition
KIT* -> PI3K -> PIP3 -> AKT -| BAD

## Steps
(1) KIT* activates PI3K (PIK3CA, PIK3CB, PIK3CD).
(2) PI3K leads to PIP3 (Phosphatidylinositol-3, 4, 5-trisphosphate).
(3) PIP3 activates AKT (AKT1, AKT2, AKT3).
(4) AKT inhibits BAD.

## Variants
* 3815v1 (KIT*)  KIT kinase domain mutation

## Metabolites
* Phosphatidylinositol-3,4,5-trisphosphate (C05981)

## Genes
* KIT; KIT proto-oncogene receptor tyrosine kinase (GeneID 3815)
* PIK3CA; phosphatidylinositol-4,5-bisphosphate 3-kinase catalytic subunit alpha (GeneID 5290)
* PIK3CB; phosphatidylinositol-4,5-bisphosphate 3-kinase catalytic subunit beta (GeneID 5291)
* PIK3CD; phosphatidylinositol-4,5-bisphosphate 3-kinase catalytic subunit delta (GeneID 5293)
* AKT1; AKT serine/threonine kinase 1 (GeneID 207)
* AKT2; AKT serine/threonine kinase 2 (GeneID 208)
* AKT3; AKT serine/threonine kinase 3 (GeneID 10000)
* BAD; BCL2 associated agonist of cell death (GeneID 572)

## Network maps
* Acute myeloid leukemia (nt06275)
* PI3K signaling (cancer) (nt06214)

## Pathways
* Acute myeloid leukemia (hsa05221)

## Diseases
* Acute myeloid leukemia (H00003)

## References
* Masson K and Ronnstrand L. Oncogenic signaling from the hematopoietic growth factor receptors c-Kit and Flt3. Cell Signal 21:1717-26 (2009) doi:10.1016/j.cellsig.2009.06.002
* Lennartsson J et al. Normal and oncogenic forms of the receptor tyrosine kinase kit. Stem Cells 23:16-43 (2005) doi:10.1634/stemcells.2004-0117
* Steffen B et al. The molecular pathogenesis of acute myeloid leukemia. Crit Rev Oncol Hematol 56:195-221 (2005) doi:10.1016/j.critrevonc.2004.10.012
